Compound: Uncaric acid A
KEGG compound C17874

## Properties
  Formula: C20H22N2O4
  Exact mass: 354.1580
  Mol weight: 354.40

## Cross-references
  PubChem: 163311875
